TLR4-TLR5 complex
Homo sapiens, CORUM

TLR5 forms homomeric complexes as well as heteromeric complexes with TLR4. Production of NO induced by Gram-negative flagellin is dependent on TLR5-TLR4 complexes.

Functions: pattern recognition receptor signaling pathway; toll-like receptor signaling pathway; nitric oxide production involved in inflammatory response; positive regulation of interferon-beta production; defense response to bacterium; innate immune response
Cell line: transfected COS-1 cells
Purification: anti tag coimmunoprecipitation
Reference: PMID 12794153

Subunits (2):
- TLR5 (toll like receptor 5): Toll-like receptor 5
- TLR4 (toll like receptor 4): Toll-like receptor 4
